Nuclear mRNA degradation pathway(s) are implicated in Xist regulation and X chromosome inactivation.
Organism: Mus musculus
Type: Gene Ontology causal activity model

Annotated activities:
- Eif1 acts causally upstream of or within positive regulation of mRNA cis splicing, via spliceosome (part of random inactivation of X chromosome) [mutant phenotype: PMID 16789828]
- Upf1 acts causally upstream of or within positive regulation of mRNA cis splicing, via spliceosome (part of random inactivation of X chromosome) [mutant phenotype: PMID 16789828]
- Exosc10 acts causally upstream of or within positive regulation of mRNA cis splicing, via spliceosome (part of random inactivation of X chromosome) [mutant phenotype: PMID 16789828]
- Upf3a acts causally upstream of or within positive regulation of mRNA cis splicing, via spliceosome (part of random inactivation of X chromosome) [mutant phenotype: PMID 16789828]
- Upf3b acts causally upstream of or within positive regulation of mRNA cis splicing, via spliceosome (part of random inactivation of X chromosome) [mutant phenotype: PMID 16789828]